Comt mouse PMID:20075204
Organism: Mus musculus
Type: Gene Ontology causal activity model
Gene products: Comt

Activities:
1. activity of Comt [PMID 20075204]
   occurs in: placenta [PMID 20075204]
   is causally upstream of or within gene expression [PMID 20075204]
2. activity of Comt [PMID 20075204]
   occurs in: placenta [PMID 20075204]
   is causally upstream of or within response to hypoxia [PMID 20075204]
3. activity of Comt [PMID 20075204]
   is causally upstream of or within response to xenobiotic stimulus [PMID 20075204]